Basophil_diff
Type: phenotype
Organism: Homo sapiens
Identifier: SIGNOR-PH116

Curated causal relations that act on it:
- CEBPA (CCAAT/enhancer-binding protein alpha) up-regulates the activity of Basophil_diff (phenotype) (indirect).
  Evidence (PMID 23990620; Mus musculus, hematopoietic stem cell): Notably, enforced overexpression of C/EBP-α in BMCPs results in exclusive differentiation into basophils, whereas conditional deletion of C/EBP-α in these same cells promotes mast cell differentiation,1 suggesting that C/EBP-α is an essential "switch factor" for basophil lineage choice